HIV Nef-mediated Ubiquitination of BCL2: Implications in Autophagy and Apoptosis
HIV Nef-mediated Ubiquitination of BCL2: Implications in Autophagy and Apoptosis. Sergio Castro-Gonzalez, et al. Front Immunol. 2021;12:682624. PMC8134690, F1

The intersections between HIV infection and autophagy mediated by ubiquitination. The autophagy pathway and known interactions with HIV proteins are shown with regards to ubiquitination. Solid arrows represent the transfer of a ubiquitin group, direct contribution to the autophagy pathway, or show the steps of the autophagy cycle. Dotted lines represent substrates targeted for elimination. Red lines or arrows represent autophagy inhibition at corresponding steps in the pathway.

Automatic matches of the figure's words to Homo sapiens gene names (unchecked): TRIM28, BCL2, BECN1, TRAF6, TRIM59, TRIM17, TRIM37, BST2, AMBRA1
